L-methionine biosynthesis via de novo pathway in Rhizorhabdus wittichii (strain DSM 6014 / CCUG 31198 / JCM 15750 / NBRC 105917 / EY 4224 / RW1) (Sphingomonas wittichii)

Class: Amino-acid biosynthesis

Sub-pathway: O-acetyl-L-homoserine from L-homoserine
Step 1 of 1: Homoserine O-acetyltransferase, gene metAA (Swit_0586), UniProt A5V3T8, EC 2.3.1.31
  L-homoserine + acetyl-CoA = O-acetyl-L-homoserine + CoA [RHEA:13701]
  Location: Cytoplasm
  Function: Transfers an acetyl group from acetyl-CoA to L-homoserine, forming acetyl-L-homoserine.
  Evidence for the pathway: by sequence model
